NFIB (nuclear factor I B)
Homo sapiens, OmniPath curated transcription factor targets

Targets, with the resources that list them (18):
- ANOS1 (anosmin 1): CollecTRI, SIGNOR; PMID 31838646
- CDKN1A (cyclin dependent kinase inhibitor 1A): CollecTRI, DoRothEA, TRRUST; PMID 17130157
- EPHA4 (EPH receptor A4): CollecTRI, SIGNOR; PMID 31838646
- EPHA5 (EPH receptor A5): CollecTRI, SIGNOR; PMID 31838646
- EPHA8 (EPH receptor A8): CollecTRI, SIGNOR; PMID 31838646
- ETV5 (ETS variant transcription factor 5): CollecTRI, SIGNOR; PMID 31838646
- FOXO6 (forkhead box O6): CollecTRI, SIGNOR; PMID 31838646
- GAS6 (growth arrest specific 6): CollecTRI, SIGNOR; PMID 31838646
- ID3 (inhibitor of DNA binding 3): CollecTRI, SIGNOR; PMID 31838646
- MBP (myelin basic protein): CollecTRI, DoRothEA, ExTRI, GEREDB, TRRUST; PMID 1699939
- NEUROD1 (neuronal differentiation 1): CollecTRI, SIGNOR; PMID 31838646
- NEUROD4 (neuronal differentiation 4): CollecTRI, SIGNOR; PMID 31838646
- NFIX (nuclear factor I X): CollecTRI, SIGNOR; PMID 29106906
- RBFOX3 (RNA binding fox-1 homolog 3): CollecTRI, SIGNOR; PMID 31838646
- ROBO1 (roundabout guidance receptor 1): CollecTRI, SIGNOR; PMID 31838646
- SLIT1 (slit guidance ligand 1): CollecTRI, SIGNOR; PMID 31838646
- WFDC2 (WAP four-disulfide core domain 2): CollecTRI, DoRothEA, TRRUST; PMID 17511965
- WNT5A (Wnt family member 5A): CollecTRI, SIGNOR; PMID 31838646
